Type: protein
Organism: Homo sapiens

Targets:
- [this protein] up-regulates the activity of DLG4 by binding. PMID 9115257
- [this protein] up-regulates the activity of SHANK1 by relocalization. PMID 28179641
- [this protein] up-regulates the activity of SHANK2 by relocalization. PMID 28179641
- [this protein] up-regulates the activity of SHANK3 by relocalization. PMID 28179641

Regulator: DLGAP4
Identifier: Q9Y2H0
Protein name: DLG-associated protein 4